Ozone (part 5 of 46)
Homo sapiens, Comparative Toxicogenomics Database, MeSH D010126

- [Air Pollutants results in increased abundance of Ozone] which affects the expression of BCAS4 mRNA (PMID 35430440)
- [Acrolein co-treated with methacrylaldehyde co-treated with alpha-pinene co-treated with Ozone] results in increased oxidation of BCKDHA mRNA (PMID 32699268)
- [Air Pollutants results in increased abundance of [Acrolein co-treated with methacrylaldehyde co-treated with alpha-pinene co-treated with Ozone]] which results in increased oxidation of BCKDHA mRNA (PMID 32699268)
- [Volatile Organic Compounds co-treated with Ozone] results in increased oxidation of BCKDHA mRNA (PMID 32699268)
- [Air Pollutants results in increased abundance of Ozone] which affects the expression of BCKDHB mRNA (PMID 35430440)
- [Air Pollutants results in increased abundance of Ozone] which affects the expression of BCKDK mRNA (PMID 35430440)
- [Aripiprazole co-treated with Ozone] results in increased expression of BCL10 mRNA (PMID 31476115)
- [Air Pollutants results in increased abundance of Ozone] which affects the expression of BCL2 mRNA (PMID 35430440)
- [Aripiprazole co-treated with Ozone] results in increased expression of BCL2L1 mRNA (PMID 31476115)
- [Acrolein co-treated with methacrylaldehyde co-treated with alpha-pinene co-treated with Ozone] results in decreased expression of BCL2L11 mRNA (PMID 32699268)
- [Acrolein co-treated with methacrylaldehyde co-treated with Ozone] results in decreased expression of BCL2L11 mRNA (PMID 32845096)
- [Air Pollutants results in increased abundance of [Acrolein co-treated with methacrylaldehyde co-treated with alpha-pinene co-treated with Ozone]] which results in decreased expression of BCL2L11 mRNA (PMID 32699268)
- [Volatile Organic Compounds co-treated with Ozone] results in decreased expression of BCL2L11 mRNA (PMID 32699268)
- [Air Pollutants results in increased abundance of Ozone] which affects the expression of BCL3 mRNA (PMID 35430440)
- [Air Pollutants results in increased abundance of Ozone] which affects the expression of BCL6 mRNA (PMID 35430440)
- [Aripiprazole co-treated with Ozone] results in decreased expression of BCL6 mRNA (PMID 31476115)
- [Acrolein co-treated with methacrylaldehyde co-treated with alpha-pinene co-treated with Ozone] results in increased oxidation of BCLAF1 mRNA (PMID 32699268)
- [Acrolein co-treated with methacrylaldehyde co-treated with Ozone] results in increased oxidation of BCLAF1 mRNA (PMID 32845096)
- [Air Pollutants results in increased abundance of [Acrolein co-treated with methacrylaldehyde co-treated with alpha-pinene co-treated with Ozone]] which results in increased oxidation of BCLAF1 mRNA (PMID 32699268)
- [Volatile Organic Compounds co-treated with Ozone] results in increased oxidation of BCLAF1 mRNA (PMID 32699268)
- [Acrolein co-treated with methacrylaldehyde co-treated with alpha-pinene co-treated with Ozone] results in increased oxidation of BCOR mRNA (PMID 32699268)
- [Air Pollutants results in increased abundance of [Acrolein co-treated with methacrylaldehyde co-treated with alpha-pinene co-treated with Ozone]] which results in increased oxidation of BCOR mRNA (PMID 32699268)
- [Volatile Organic Compounds co-treated with Ozone] results in increased oxidation of BCOR mRNA (PMID 32699268)
- [Acrolein co-treated with methacrylaldehyde co-treated with alpha-pinene co-treated with Ozone] results in decreased expression of BEST1 mRNA (PMID 32699268)
- [Air Pollutants results in increased abundance of [Acrolein co-treated with methacrylaldehyde co-treated with alpha-pinene co-treated with Ozone]] which results in decreased expression of BEST1 mRNA (PMID 32699268)
- [Air Pollutants results in increased abundance of Ozone] which affects the expression of BEST1 mRNA (PMID 35430440)
- [Volatile Organic Compounds co-treated with Ozone] results in decreased expression of BEST1 mRNA (PMID 32699268)
- [Air Pollutants results in increased abundance of Ozone] which affects the expression of BET1L mRNA (PMID 35430440)
- [Air Pollutants results in increased abundance of Ozone] which affects the expression of BFAR mRNA (PMID 35430440)
- [Air Pollutants results in increased abundance of Ozone] which affects the expression of BICDL2 mRNA (PMID 35430440)
- [Aripiprazole co-treated with Ozone] results in increased expression of BID mRNA (PMID 31476115)
- [Air Pollutants results in increased abundance of Ozone] which affects the expression of BIN3 mRNA (PMID 35430440)
- [Acrolein co-treated with methacrylaldehyde co-treated with alpha-pinene co-treated with Ozone] results in decreased expression of BIVM mRNA (PMID 32699268)
- [Air Pollutants results in increased abundance of [Acrolein co-treated with methacrylaldehyde co-treated with alpha-pinene co-treated with Ozone]] which results in decreased expression of BIVM mRNA (PMID 32699268)
- [Volatile Organic Compounds co-treated with Ozone] results in decreased expression of BIVM mRNA (PMID 32699268)
- [Acrolein co-treated with methacrylaldehyde co-treated with alpha-pinene co-treated with Ozone] results in decreased expression of BLM mRNA (PMID 32699268)
- [Air Pollutants results in increased abundance of [Acrolein co-treated with methacrylaldehyde co-treated with alpha-pinene co-treated with Ozone]] which results in decreased expression of BLM mRNA (PMID 32699268)
- [Volatile Organic Compounds co-treated with Ozone] results in decreased expression of BLM mRNA (PMID 32699268)
- [Air Pollutants results in increased abundance of Ozone] which affects the expression of BLOC1S2 mRNA (PMID 35430440)
- [Acrolein co-treated with methacrylaldehyde co-treated with alpha-pinene co-treated with Ozone] results in increased oxidation of BLOC1S5 mRNA (PMID 32699268)
- [Air Pollutants results in increased abundance of [Acrolein co-treated with methacrylaldehyde co-treated with alpha-pinene co-treated with Ozone]] which results in increased oxidation of BLOC1S5 mRNA (PMID 32699268)
- [Volatile Organic Compounds co-treated with Ozone] results in increased oxidation of BLOC1S5 mRNA (PMID 32699268)
- [Acrolein co-treated with methacrylaldehyde co-treated with alpha-pinene co-treated with Ozone] results in increased oxidation of BLOC1S5-TXNDC5 mRNA (PMID 32699268)
- [Air Pollutants results in increased abundance of [Acrolein co-treated with methacrylaldehyde co-treated with alpha-pinene co-treated with Ozone]] which results in increased oxidation of BLOC1S5-TXNDC5 mRNA (PMID 32699268)
- [Volatile Organic Compounds co-treated with Ozone] results in increased oxidation of BLOC1S5-TXNDC5 mRNA (PMID 32699268)
- [Acrolein co-treated with methacrylaldehyde co-treated with alpha-pinene co-treated with Ozone] results in decreased expression of and results in increased oxidation of BLTP1 mRNA (PMID 32699268)
- [Air Pollutants results in increased abundance of [Acrolein co-treated with methacrylaldehyde co-treated with alpha-pinene co-treated with Ozone]] which results in decreased expression of and results in increased oxidation of BLTP1 mRNA (PMID 32699268)
- [Volatile Organic Compounds co-treated with Ozone] results in decreased expression of and results in increased oxidation of BLTP1 mRNA (PMID 32699268)
- [Acrolein co-treated with methacrylaldehyde co-treated with alpha-pinene co-treated with Ozone] results in increased expression of BMP1 mRNA (PMID 32699268)
- [Acrolein co-treated with methacrylaldehyde co-treated with Ozone] results in increased expression of BMP1 mRNA (PMID 32845096)
- [Air Pollutants results in increased abundance of [Acrolein co-treated with methacrylaldehyde co-treated with alpha-pinene co-treated with Ozone]] which results in increased expression of BMP1 mRNA (PMID 32699268)
- [Volatile Organic Compounds co-treated with Ozone] results in increased expression of BMP1 mRNA (PMID 32699268)
- [Air Pollutants results in increased abundance of Ozone] which affects the expression of BMPR1A mRNA (PMID 35430440)
- [Air Pollutants results in increased abundance of Ozone] which affects the expression of BNIP3 mRNA (PMID 35430440)
- [Acrolein co-treated with methacrylaldehyde co-treated with alpha-pinene co-treated with Ozone] results in decreased expression of BNIP3L mRNA (PMID 32699268)
- [Acrolein co-treated with methacrylaldehyde co-treated with Ozone] results in decreased expression of BNIP3L mRNA (PMID 32845096)
- [Air Pollutants results in increased abundance of [Acrolein co-treated with methacrylaldehyde co-treated with alpha-pinene co-treated with Ozone]] which results in decreased expression of BNIP3L mRNA (PMID 32699268)
- [Volatile Organic Compounds co-treated with Ozone] results in decreased expression of BNIP3L mRNA (PMID 32699268)
- [Acrolein co-treated with methacrylaldehyde co-treated with alpha-pinene co-treated with Ozone] results in increased expression of BOD1 mRNA (PMID 32699268)
- [Air Pollutants results in increased abundance of [Acrolein co-treated with methacrylaldehyde co-treated with alpha-pinene co-treated with Ozone]] which results in increased expression of BOD1 mRNA (PMID 32699268)
- [Volatile Organic Compounds co-treated with Ozone] results in increased expression of BOD1 mRNA (PMID 32699268)
- [Air Pollutants results in increased abundance of Ozone] which affects the expression of BOLA1 mRNA (PMID 35430440)
- [Acrolein co-treated with methacrylaldehyde co-treated with alpha-pinene co-treated with Ozone] results in increased expression of BORA mRNA (PMID 32699268)
- [Air Pollutants results in increased abundance of [Acrolein co-treated with methacrylaldehyde co-treated with alpha-pinene co-treated with Ozone]] which results in increased expression of BORA mRNA (PMID 32699268)
- [Volatile Organic Compounds co-treated with Ozone] results in increased expression of BORA mRNA (PMID 32699268)
- [Air Pollutants results in increased abundance of Ozone] which affects the expression of BORCS8-MEF2B mRNA (PMID 35430440)
- [Acrolein co-treated with methacrylaldehyde co-treated with alpha-pinene co-treated with Ozone] results in decreased expression of BPTF mRNA (PMID 32699268)
- [Air Pollutants results in increased abundance of [Acrolein co-treated with methacrylaldehyde co-treated with alpha-pinene co-treated with Ozone]] which results in decreased expression of BPTF mRNA (PMID 32699268)
- [Volatile Organic Compounds co-treated with Ozone] results in decreased expression of BPTF mRNA (PMID 32699268)
- [Oxygen co-treated with Ozone co-treated with Cannabidiol] results in decreased expression of BRAF mRNA (PMID 32992648)
- [Air Pollutants results in increased abundance of Ozone] which affects the expression of BRAT1 mRNA (PMID 35430440)
- [Acrolein co-treated with methacrylaldehyde co-treated with alpha-pinene co-treated with Ozone] results in decreased expression of BRCA1 mRNA (PMID 32699268)
- [Air Pollutants results in increased abundance of [Acrolein co-treated with methacrylaldehyde co-treated with alpha-pinene co-treated with Ozone]] which results in decreased expression of BRCA1 mRNA (PMID 32699268)
- [Volatile Organic Compounds co-treated with Ozone] results in decreased expression of BRCA1 mRNA (PMID 32699268)
- Cannabidiol inhibits the reaction [[Oxygen co-treated with Ozone] results in increased expression of BRCA2 mRNA] (PMID 32992648)
- [Oxygen co-treated with Ozone] inhibits the reaction [Cannabidiol results in decreased expression of BRCA2 mRNA] (PMID 32992648)
- [Oxygen co-treated with Ozone] results in increased expression of BRCA2 mRNA (PMID 32992648)
- [Acrolein co-treated with methacrylaldehyde co-treated with alpha-pinene co-treated with Ozone] results in decreased expression of BRD1 mRNA (PMID 32699268)
- [Air Pollutants results in increased abundance of [Acrolein co-treated with methacrylaldehyde co-treated with alpha-pinene co-treated with Ozone]] which results in decreased expression of BRD1 mRNA (PMID 32699268)
- [Volatile Organic Compounds co-treated with Ozone] results in decreased expression of BRD1 mRNA (PMID 32699268)
- [Air Pollutants results in increased abundance of Ozone] which affects the expression of BRD10 mRNA (PMID 35430440)
- [Acrolein co-treated with methacrylaldehyde co-treated with alpha-pinene co-treated with Ozone] results in decreased expression of and results in increased oxidation of BRD2 mRNA (PMID 32699268)
- [Air Pollutants results in increased abundance of [Acrolein co-treated with methacrylaldehyde co-treated with alpha-pinene co-treated with Ozone]] which results in decreased expression of and results in increased oxidation of BRD2 mRNA (PMID 32699268)
- [Volatile Organic Compounds co-treated with Ozone] results in decreased expression of and results in increased oxidation of BRD2 mRNA (PMID 32699268)
- [Air Pollutants results in increased abundance of Ozone] which affects the expression of BRD7 mRNA (PMID 35430440)
- [Acrolein co-treated with methacrylaldehyde co-treated with alpha-pinene co-treated with Ozone] results in decreased expression of and results in increased oxidation of BRD8 mRNA (PMID 32699268)
- [Air Pollutants results in increased abundance of [Acrolein co-treated with methacrylaldehyde co-treated with alpha-pinene co-treated with Ozone]] which results in decreased expression of and results in increased oxidation of BRD8 mRNA (PMID 32699268)
- [Volatile Organic Compounds co-treated with Ozone] results in decreased expression of and results in increased oxidation of BRD8 mRNA (PMID 32699268)
- [Acrolein co-treated with methacrylaldehyde co-treated with Ozone] results in increased expression of BRF1 mRNA (PMID 32845096)
- [Air Pollutants results in increased abundance of Ozone] which affects the expression of BRMS1 mRNA (PMID 35430440)
- [Acrolein co-treated with methacrylaldehyde co-treated with alpha-pinene co-treated with Ozone] results in increased oxidation of BROX mRNA (PMID 32699268)
- [Air Pollutants results in increased abundance of [Acrolein co-treated with methacrylaldehyde co-treated with alpha-pinene co-treated with Ozone]] which results in increased oxidation of BROX mRNA (PMID 32699268)
- [Volatile Organic Compounds co-treated with Ozone] results in increased oxidation of BROX mRNA (PMID 32699268)
- [Acrolein co-treated with methacrylaldehyde co-treated with Ozone] results in increased expression of BRPF3 mRNA (PMID 32845096)
- [Air Pollutants results in increased abundance of Ozone] which affects the expression of BRPF3 mRNA (PMID 35430440)
- Ozone promotes the reaction [PPARA protein binds to BRS3 promoter] (PMID 17355223)
- Ozone promotes the reaction [TFAP2A protein binds to BRS3 promoter] (PMID 17355223)
- PPARA protein affects the reaction [Ozone results in increased expression of BRS3 mRNA] (PMID 17355223)
- TFAP2A protein affects the reaction [Ozone results in increased expression of BRS3 mRNA] (PMID 17355223)
- [Acrolein co-treated with methacrylaldehyde co-treated with alpha-pinene co-treated with Ozone] results in decreased expression of BSDC1 mRNA (PMID 32699268)
- [Air Pollutants results in increased abundance of [Acrolein co-treated with methacrylaldehyde co-treated with alpha-pinene co-treated with Ozone]] which results in decreased expression of BSDC1 mRNA (PMID 32699268)
- [Volatile Organic Compounds co-treated with Ozone] results in decreased expression of BSDC1 mRNA (PMID 32699268)
- [Acrolein co-treated with methacrylaldehyde co-treated with alpha-pinene co-treated with Ozone] results in increased oxidation of BSG mRNA (PMID 32699268)
- [Acrolein co-treated with methacrylaldehyde co-treated with Ozone] results in increased oxidation of BSG mRNA (PMID 32845096)
- [Air Pollutants results in increased abundance of [Acrolein co-treated with methacrylaldehyde co-treated with alpha-pinene co-treated with Ozone]] which results in increased oxidation of BSG mRNA (PMID 32699268)
- [Volatile Organic Compounds co-treated with Ozone] results in increased oxidation of BSG mRNA (PMID 32699268)
- [Air Pollutants results in increased abundance of Ozone] which affects the expression of BTBD19 mRNA (PMID 35430440)
- [Acrolein co-treated with methacrylaldehyde co-treated with alpha-pinene co-treated with Ozone] results in decreased expression of BTBD3 mRNA (PMID 32699268)
- [Acrolein co-treated with methacrylaldehyde co-treated with Ozone] results in decreased expression of BTBD3 mRNA (PMID 32845096)
- [Air Pollutants results in increased abundance of [Acrolein co-treated with methacrylaldehyde co-treated with alpha-pinene co-treated with Ozone]] which results in decreased expression of BTBD3 mRNA (PMID 32699268)
- [Volatile Organic Compounds co-treated with Ozone] results in decreased expression of BTBD3 mRNA (PMID 32699268)
- [Acrolein co-treated with methacrylaldehyde co-treated with alpha-pinene co-treated with Ozone] results in decreased expression of and results in increased oxidation of BTBD7 mRNA (PMID 32699268)
- [Air Pollutants results in increased abundance of [Acrolein co-treated with methacrylaldehyde co-treated with alpha-pinene co-treated with Ozone]] which results in decreased expression of and results in increased oxidation of BTBD7 mRNA (PMID 32699268)
- [Volatile Organic Compounds co-treated with Ozone] results in decreased expression of and results in increased oxidation of BTBD7 mRNA (PMID 32699268)
- [Acrolein co-treated with methacrylaldehyde co-treated with alpha-pinene co-treated with Ozone] results in increased oxidation of BTBD8 mRNA (PMID 32699268)
- [Air Pollutants results in increased abundance of [Acrolein co-treated with methacrylaldehyde co-treated with alpha-pinene co-treated with Ozone]] which results in increased oxidation of BTBD8 mRNA (PMID 32699268)
- [Volatile Organic Compounds co-treated with Ozone] results in increased oxidation of BTBD8 mRNA (PMID 32699268)
- [Air Pollutants results in increased abundance of Ozone] which affects the expression of BTD mRNA (PMID 35430440)
- [Air Pollutants results in increased abundance of Ozone] which affects the expression of BTF3 mRNA (PMID 35430440)
- [Air Pollutants results in increased abundance of Ozone] which affects the expression of BTF3L4 mRNA (PMID 35430440)
- [Acrolein co-treated with methacrylaldehyde co-treated with alpha-pinene co-treated with Ozone] results in decreased expression of BTRC mRNA (PMID 32699268)
- [Air Pollutants results in increased abundance of [Acrolein co-treated with methacrylaldehyde co-treated with alpha-pinene co-treated with Ozone]] which results in decreased expression of BTRC mRNA (PMID 32699268)
- [Volatile Organic Compounds co-treated with Ozone] results in decreased expression of BTRC mRNA (PMID 32699268)
- [Acrolein co-treated with methacrylaldehyde co-treated with alpha-pinene co-treated with Ozone] results in increased oxidation of BUB1 mRNA (PMID 32699268)
- [Air Pollutants results in increased abundance of [Acrolein co-treated with methacrylaldehyde co-treated with alpha-pinene co-treated with Ozone]] which results in increased oxidation of BUB1 mRNA (PMID 32699268)
- [Volatile Organic Compounds co-treated with Ozone] results in increased oxidation of BUB1 mRNA (PMID 32699268)
- [Air Pollutants results in increased abundance of Ozone] which affects the expression of BUB3 mRNA (PMID 35430440)
- [Acrolein co-treated with methacrylaldehyde co-treated with alpha-pinene co-treated with Ozone] results in increased oxidation of BUD31 mRNA (PMID 32699268)
- [Acrolein co-treated with methacrylaldehyde co-treated with Ozone] results in increased oxidation of BUD31 mRNA (PMID 32845096)
- [Air Pollutants results in increased abundance of [Acrolein co-treated with methacrylaldehyde co-treated with alpha-pinene co-treated with Ozone]] which results in increased oxidation of BUD31 mRNA (PMID 32699268)
- [Volatile Organic Compounds co-treated with Ozone] results in increased oxidation of BUD31 mRNA (PMID 32699268)
- [Air Pollutants results in increased abundance of Ozone] which affects the expression of BYSL mRNA (PMID 35430440)
- [Acrolein co-treated with methacrylaldehyde co-treated with alpha-pinene co-treated with Ozone] results in increased oxidation of BZW1 mRNA (PMID 32699268)
- [Air Pollutants results in increased abundance of [Acrolein co-treated with methacrylaldehyde co-treated with alpha-pinene co-treated with Ozone]] which results in increased oxidation of BZW1 mRNA (PMID 32699268)
- [Volatile Organic Compounds co-treated with Ozone] results in increased oxidation of BZW1 mRNA (PMID 32699268)
- [Acrolein co-treated with methacrylaldehyde co-treated with alpha-pinene co-treated with Ozone] results in increased oxidation of BZW2 mRNA (PMID 32699268)
- [Acrolein co-treated with methacrylaldehyde co-treated with Ozone] results in increased oxidation of BZW2 mRNA (PMID 32845096)
- [Air Pollutants results in increased abundance of [Acrolein co-treated with methacrylaldehyde co-treated with alpha-pinene co-treated with Ozone]] which results in increased oxidation of BZW2 mRNA (PMID 32699268)
- [Air Pollutants results in increased abundance of Ozone] which affects the expression of BZW2 mRNA (PMID 35430440)
- [Volatile Organic Compounds co-treated with Ozone] results in increased oxidation of BZW2 mRNA (PMID 32699268)
- [Acrolein co-treated with methacrylaldehyde co-treated with Ozone] results in increased oxidation of C11ORF58 mRNA (PMID 32845096)
- [Air Pollutants results in increased abundance of Ozone] which affects the expression of C11ORF58 mRNA (PMID 35430440)
- [Air Pollutants results in increased abundance of Ozone] which affects the expression of C12ORF43 mRNA (PMID 35430440)
- [Air Pollutants results in increased abundance of Ozone] which affects the expression of C12ORF65 mRNA (PMID 35430440)
- [Air Pollutants results in increased abundance of Ozone] which affects the expression of C12ORF73 mRNA (PMID 35430440)
- [Air Pollutants results in increased abundance of Ozone] which affects the expression of C14ORF119 mRNA (PMID 35430440)
- [Air Pollutants results in increased abundance of Ozone] which affects the expression of C15ORF40 mRNA (PMID 35430440)
- [Air Pollutants results in increased abundance of Ozone] which affects the expression of C17ORF107 mRNA (PMID 35430440)
- [Air Pollutants results in increased abundance of Ozone] which affects the expression of C17ORF67 mRNA (PMID 35430440)
- [Air Pollutants results in increased abundance of Ozone] which affects the expression of C18ORF32 mRNA (PMID 35430440)
- [Air Pollutants results in increased abundance of Ozone] which affects the expression of C19ORF12 mRNA (PMID 35430440)
- [Air Pollutants results in increased abundance of Ozone] which affects the expression of C1D mRNA (PMID 35430440)
- [Air Pollutants results in increased abundance of Ozone] which affects the expression of C1GALT1C1 mRNA (PMID 35430440)
- [Air Pollutants results in increased abundance of Ozone] which affects the expression of C1ORF162 mRNA (PMID 35430440)
- [Air Pollutants results in increased abundance of Ozone] which affects the expression of C1ORF35 mRNA (PMID 35430440)
- [Acrolein co-treated with methacrylaldehyde co-treated with alpha-pinene co-treated with Ozone] results in increased oxidation of C1QBP mRNA (PMID 32699268)
- [Air Pollutants results in increased abundance of [Acrolein co-treated with methacrylaldehyde co-treated with alpha-pinene co-treated with Ozone]] which results in increased oxidation of C1QBP mRNA (PMID 32699268)
- [Volatile Organic Compounds co-treated with Ozone] results in increased oxidation of C1QBP mRNA (PMID 32699268)
- [Acrolein co-treated with methacrylaldehyde co-treated with alpha-pinene co-treated with Ozone] results in increased expression of C1QTNF6 mRNA (PMID 32699268)
- [Air Pollutants results in increased abundance of [Acrolein co-treated with methacrylaldehyde co-treated with alpha-pinene co-treated with Ozone]] which results in increased expression of C1QTNF6 mRNA (PMID 32699268)
- [Volatile Organic Compounds co-treated with Ozone] results in increased expression of C1QTNF6 mRNA (PMID 32699268)
- [Acrolein co-treated with methacrylaldehyde co-treated with alpha-pinene co-treated with Ozone] results in decreased expression of C1R mRNA (PMID 32699268)
- [Air Pollutants results in increased abundance of [Acrolein co-treated with methacrylaldehyde co-treated with alpha-pinene co-treated with Ozone]] which results in decreased expression of C1R mRNA (PMID 32699268)
- [Air Pollutants results in increased abundance of Ozone] which affects the expression of C1R mRNA (PMID 35430440)
- Aripiprazole promotes the reaction [Ozone results in decreased expression of C1R mRNA] (PMID 31476115)
- [Volatile Organic Compounds co-treated with Ozone] results in decreased expression of C1R mRNA (PMID 32699268)
- [Acrolein co-treated with methacrylaldehyde co-treated with alpha-pinene co-treated with Ozone] results in increased oxidation of C1S mRNA (PMID 32699268)
- [Air Pollutants results in increased abundance of [Acrolein co-treated with methacrylaldehyde co-treated with alpha-pinene co-treated with Ozone]] which results in increased oxidation of C1S mRNA (PMID 32699268)
- [Volatile Organic Compounds co-treated with Ozone] results in increased oxidation of C1S mRNA (PMID 32699268)
- [Aripiprazole co-treated with Ozone] results in increased expression of C2 mRNA (PMID 31476115)
- [Acrolein co-treated with methacrylaldehyde co-treated with alpha-pinene co-treated with Ozone] results in decreased expression of C2CD2 mRNA (PMID 32699268)
- [Air Pollutants results in increased abundance of [Acrolein co-treated with methacrylaldehyde co-treated with alpha-pinene co-treated with Ozone]] which results in decreased expression of C2CD2 mRNA (PMID 32699268)
- [Volatile Organic Compounds co-treated with Ozone] results in decreased expression of C2CD2 mRNA (PMID 32699268)
- [Air Pollutants results in increased abundance of Ozone] which affects the expression of C2CD2L mRNA (PMID 35430440)
- [Air Pollutants results in increased abundance of Ozone] which affects the expression of C2ORF49 mRNA (PMID 35430440)
- [Air Pollutants results in increased abundance of Ozone] which affects the expression of C3AR1 mRNA (PMID 35430440)
- [Air Pollutants results in increased abundance of Ozone] which affects the expression of C3ORF62 mRNA (PMID 35430440)
- [Acrolein co-treated with methacrylaldehyde co-treated with alpha-pinene co-treated with Ozone] results in increased oxidation of C4A mRNA (PMID 32699268)
- [Air Pollutants results in increased abundance of [Acrolein co-treated with methacrylaldehyde co-treated with alpha-pinene co-treated with Ozone]] which results in increased oxidation of C4A mRNA (PMID 32699268)
- [Volatile Organic Compounds co-treated with Ozone] results in increased oxidation of C4A mRNA (PMID 32699268)
- [Acrolein co-treated with methacrylaldehyde co-treated with alpha-pinene co-treated with Ozone] results in increased oxidation of C4B mRNA (PMID 32699268)
- [Air Pollutants results in increased abundance of [Acrolein co-treated with methacrylaldehyde co-treated with alpha-pinene co-treated with Ozone]] which results in increased oxidation of C4B mRNA (PMID 32699268)
- [Volatile Organic Compounds co-treated with Ozone] results in increased oxidation of C4B mRNA (PMID 32699268)
- [Air Pollutants results in increased abundance of Ozone] which affects the expression of C5AR1 mRNA (PMID 35430440)
- [Air Pollutants results in increased abundance of Ozone] which affects the expression of C5ORF15 mRNA (PMID 35430440)
- [Acrolein co-treated with methacrylaldehyde co-treated with alpha-pinene co-treated with Ozone] results in decreased expression of C5ORF24 mRNA (PMID 32699268)
- [Air Pollutants results in increased abundance of [Acrolein co-treated with methacrylaldehyde co-treated with alpha-pinene co-treated with Ozone]] which results in decreased expression of C5ORF24 mRNA (PMID 32699268)
- [Volatile Organic Compounds co-treated with Ozone] results in decreased expression of C5ORF24 mRNA (PMID 32699268)
- [Air Pollutants results in increased abundance of Ozone] which affects the expression of C6ORF62 mRNA (PMID 35430440)
- [Air Pollutants results in increased abundance of Ozone] which affects the expression of C6ORF89 mRNA (PMID 35430440)
- [Air Pollutants results in increased abundance of Ozone] which affects the expression of C8ORF58 mRNA (PMID 35430440)
- [Air Pollutants results in increased abundance of Ozone] which affects the expression of C8ORF76 mRNA (PMID 35430440)
- [Air Pollutants results in increased abundance of Ozone] which affects the expression of CA5B mRNA (PMID 35430440)
- [Acrolein co-treated with methacrylaldehyde co-treated with alpha-pinene co-treated with Ozone] results in decreased expression of CABIN1 mRNA (PMID 32699268)
- [Air Pollutants results in increased abundance of [Acrolein co-treated with methacrylaldehyde co-treated with alpha-pinene co-treated with Ozone]] which results in decreased expression of CABIN1 mRNA (PMID 32699268)
- [Volatile Organic Compounds co-treated with Ozone] results in decreased expression of CABIN1 mRNA (PMID 32699268)
- [Air Pollutants results in increased abundance of Ozone] which affects the expression of CACNB4 mRNA (PMID 35430440)
- [Air Pollutants results in increased abundance of Ozone] which affects the expression of CACUL1 mRNA (PMID 35430440)
- [Acrolein co-treated with methacrylaldehyde co-treated with Ozone] results in decreased expression of CACYBP mRNA (PMID 32845096)
- [Acrolein co-treated with methacrylaldehyde co-treated with alpha-pinene co-treated with Ozone] results in decreased expression of CAD mRNA (PMID 32699268)
- [Air Pollutants results in increased abundance of [Acrolein co-treated with methacrylaldehyde co-treated with alpha-pinene co-treated with Ozone]] which results in decreased expression of CAD mRNA (PMID 32699268)
- [Volatile Organic Compounds co-treated with Ozone] results in decreased expression of CAD mRNA (PMID 32699268)
